Pathway figure: Mitochondrial dysfunction promotes periodontal inflammation
Paper: Periodontitis and cardiovascular diseases: bridging the gap through mitochondrial dysfunction. Weiquan Li, et al. Front Oral Health. 2026 Apr 28;7(NA). PMC13160896, F3
Text mining of the figure suggests these Homo sapiens genes: TNF, TRADD, TRAF2

Caption: Mitochondrial dysfunction promotes periodontal inflammation. LPS stimulation in periodontal tissue induces mitochondrial damage in immune cells, leading to excessive mtROS production, mtDNA release, and abnormal fission (21). These mitochondrial components activate NF-κB and cGAS-STING pathways, increasing production of proinflammatory factors (e.g., IL-6, TNF-α) and sustaining a local inflammatory cycle (34). This persistent inflammation disrupts bone metabolism, promotes M1 macrophage polarization, and enhances NET formation, collectively accelerating periodontal tissue destruction (35, 36). (Created in BioRender). The mitochondrial electron microscope image in this schematic diagram has been reproduced from “Ultrastructure of lipopolysaccharide-treated human gingival fibroblasts (10 μg/mL). Control fibroblasts show mitochondria with typical ultrastructure. Laminar bodies and autophagosome with mitochondria were present in LPS-treated fibroblasts (black arrow); Bar = 500 nm. LPS: lipopolysaccharide” by Pedro Bullon, Mario David Cordero, José Luis Quiles, Maria del Carmen Ramirez-Tortosa, Adrian Gonzalez-Alonso, Simona Alfonsi, Rocio García-Marín, Manuel de Miguel and Maurizio Battino, licensed under CC BY
